F10: innate immunity interactions
Curated in InnateDB. Organism: Homo sapiens.

Complex of 103 interactors (physical association). anti bait coimmunoprecipitation, peripheral blood, PMID 22278372